Kinetic measurements of one enzymatic reaction
Streptomyces coelicolor: laccase (EC 1.10.3.2), SCO6712 (Q9XAL8). Source: Characterization of SLAC: a small laccase from Streptomyces coelicolor with unprecedented activity (PMID 15295117).
  - forward direction; cofactor Cu2+; rate law Michaelis-Menten; recombinant; pH 4.5; Km(Hexacyanoferrate(II)) 0.00045 M

Reaction: O2 + 2 Hexacyanoferrate(II) <-> 2 H2O + 2 Hexacyanoferrate(III) (SABIO-RK)